Pathway figure: Some presumed metabolic pathways of vanillin biosynthesis(cited from: the pathway of glucose, capsaicin, cresol, vanillyl alcohol, l-phenylalanine, tyrosine cited from Kaur and Chakraborty ; and the pathway of glucovanillin cited from Dignum et al
Paper: Comparative metabolomics in vanilla pod and vanilla bean revealing the biosynthesis of vanillin during the curing process of vanilla. Fenglin Gu, et al. AMB Express. 2017;7:116. PMC5459784, F6

Caption: Some presumed metabolic pathways of vanillin biosynthesis(cited from: the pathway of glucose, capsaicin, cresol, vanillyl alcohol, l-phenylalanine, tyrosine cited from Kaur and Chakraborty ; and the pathway of glucovanillin cited from Dignum et al. )
